Ligand: gastric inhibitory polypeptide
Type: peptide

Targets:
- GIP receptor [GIPR] (agonist; pKi 9.1; human; PMID 26572091)
- GIP receptor [GIPR] (agonist, full agonist, selective; pKd 8.7; human; PMID 7589426)
- GIP receptor [Gipr] (agonist, full agonist, selective; pIC50 8.6; rat; PMID 9226399)